MNXR200417: reaction in the MetaNetX namespace

Reaction: diphosphate + (L-norvalyl)adenylate = H(+) + ATP + L-2-aminopentanoate
Mass and charge balanced.
Compounds:
- diphosphate (MNXM11; chebi:33019), HO7P2, charge -3, SMILES [H]OP(=O)([O-])OP(=O)([O-])[O-]
- (L-norvalyl)adenylate (MNXM1560077; metacycM:CPD-26483), C15H23N6O8P, charge 0, SMILES CCC[C@H]([NH3+])C(=O)OP(=O)([O-])OC[C@H]1O[C@@H](N2C=NC3=C(N)N=CN=C32)[C@H](O)[C@@H]1O
- H(+) (MNXM1; mnx:PROTON), H, charge 1, SMILES [H+]
- ATP (MNXM3; chebi:30616), C10H12N5O13P3, charge -4, SMILES NC1=NC=NC2=C1N=CN2[C@@H]1O[C@H](COP(=O)([O-])OP(=O)([O-])OP(=O)([O-])[O-])[C@@H](O)[C@H]1O
- L-2-aminopentanoate (MNXM4024; chebi:58441), C5H11NO2, charge 0, SMILES CCC[C@H]([NH3+])C(=O)[O-]

The same reaction in each source database:
- MetaCyc RXN-23949: L-norvaline + ATP + H+ => (L-norvalyl)adenylate + diphosphate
